Type: small molecule
Organism: Homo sapiens

Curated causal relations that act on it:
1. CERK (Ceramide kinase) up-regulates the quantity of [this small molecule] by chemical modification.
  Evidence (PMID 34202192; Homo sapiens): Another relevant enzyme is Ceramide kinase (CerK), which phosphorylates Cer to produce Ceramide 1-phosphate (C1P).
2. ceramide (small molecule) up-regulates the quantity of [this small molecule] as its precursor.
  Evidence (PMID 34202192; Homo sapiens): Another relevant enzyme is Ceramide kinase (CerK), which phosphorylates Cer to produce Ceramide 1-phosphate (C1P).

Regulated entity: ceramide 1-phosphate(2-)
Identifier: CHEBI:84404